Curated chemical-gene interactions, Comparative Toxicogenomics Database
Organism: Homo sapiens

Effects on cell and tissue processes:
- the compound inhibits the reaction [ADA results in increased lipid catabolic process], in Adipocytes (PMID 7910434)

Compound: Phenylisopropyladenosine (MeSH D010660)
